A biochemical reaction

Equation:
3-Chloro-L-alanine + Thioglycolate <=> S-Carboxymethyl-L-cysteine + Cl-

Compounds:
- Cl- (C00698, Cl)
- Thioglycolate (C02086, C2H4O2S)
- 3-Chloro-L-alanine (C02635, C3H6ClNO2)
- S-Carboxymethyl-L-cysteine (C03727, C5H9NO4S)

Substrate-product pairs:
- Thioglycolate / S-Carboxymethyl-L-cysteine (RC00069)
- 3-Chloro-L-alanine / S-Carboxymethyl-L-cysteine (RC01047)

Name of this reaction: 3-chloro-L-alanine chloride-lyase (adding thioglycolate)
KEGG reaction R04003

Enzymes:
- S-carboxymethylcysteine synthase (EC 4.5.1.5)

Cross-references:
- RHEA: 22871
